KCNQ1 (potassium voltage-gated channel, KQT-like subfamily, member 1)
Signalling relations curated in SPIKE. Organism: Homo sapiens.

Interacts with: TRAF6 (Y2H) [PMID 14743216, 17145710]; KCNE1 [PMID 16914890]; GRB2 [PMID 17474147]